Organism: Burkholderia
Source: RegPrecise 3
Regulator type: RNA regulatory element
Genomes: Burkholderia mallei ATCC 23344 (3 genes); Burkholderia xenovorans LB400 (3 genes); Burkholderia vietnamiensis G4 (3 genes); Burkholderia pseudomallei K96243 (3 genes); Burkholderia cepacia AMMD (3 genes); Burkholderia phymatum STM815 (3 genes); Burkholderia sp. 383 (3 genes); Burkholderia glumae BGR1 (3 genes)

Regulated gene orthologs, most conserved first:
- ahcY (Adenosylhomocysteinase (EC 3.3.1.1)): 8 of 8 genomes (BMA2842, Bxe_A0178, Bcep1808_0232, BPSL3290, Bamb_0186, Bphy_2918, Bcep18194_A3375, bglu_1g01990)
- PF04020 (Predicted membrane protein): 8 of 8 genomes (BMA2841, Bxe_A0179, Bcep1808_0233, BPSL3289, Bamb_0187, Bphy_2917, Bcep18194_A3376, bglu_1g02000)
- metF (5,10-methylenetetrahydrofolate reductase (EC 1.5.1.20)): 8 of 8 genomes (BMA2840, Bxe_A0180, Bcep1808_0234, BPSL3288, Bamb_0188, Bphy_2916, Bcep18194_A3377, bglu_1g02010)

Regulog: SAH_riboswitch - Burkholderia
Biological process: Methionine metabolism
Effector: S-adenosylhomocysteine
Regulator family: RF01057
